Caption: UM1 scheme. Schematic representation of the biggest UM found in B. cuenoti iCG238 model, which includes all the reactions belonging to the Menaquinol Biosynthetic Pathway. Metabolites are represented by name labels and colored accordingly to its category (yellow for RNP and RNC; black for DNP and UNC); reactions are represented as squares with its associated EC number.
Paper: Solving gap metabolites and blocked reactions in genome-scale models: application to the metabolic network of Blattabacterium cuenoti. Miguel Ponce-de-León, et al. BMC Syst Biol. 2013;7:114-114. PMC3819652, F3
Pathway figure: UM1 scheme
